Metallo-beta-lactamase superfamily, Glyoxalase II
Organism: Homo sapiens
Source: UniProt family, family

Members (7):
ETHE1, HAGH, HAGHL, LACTB2, MBLAC1, MBLAC2, PNKD